Relations of Homo sapiens ELK1 in PhosphoSitePlus, through Pathway Commons

ELK1 has its phosphorylation controlled by MAPK1 [PMID 7588619, 7889942, 8007980, 8262053, 8386592, 8477450 and 42 more]; MAPK14 [PMID 8262053, 8688081, 8887554, 9130707, 10637505, 11145955 and 23 more]; MAPK3 [PMID 7588619, 7889942, 8007980, 8262053, 8386592, 8477450 and 42 more]; PRP4K [PMID 10637505, 10799319, 20126313, 23114923, 23322625, 34572320]; RPS6KA5 [PMID 8262053, 8688081, 8887554, 9130707, 10637505, 11145955 and 22 more].
ELK1 has its state changed by MAPK1 [PMID 7588619, 7889942, 8007980, 8262053, 8386592, 8477450 and 45 more]; MAPK3 [PMID 7588619, 7889942, 8007980, 8262053, 8386592, 8477450 and 45 more].